Organism: Yersinia pestis bv. Antiqua (strain Angola)

Sub-pathway: chorismate from D-erythrose 4-phosphate and phosphoenolpyruvate
Step 2 of 7: 3-dehydroquinate synthase, gene aroB (YpAngola_A3726), UniProt A9R4A9, EC 4.2.3.4
  7-phospho-2-dehydro-3-deoxy-D-arabino-heptonate = 3-dehydroquinate + phosphate [RHEA:21968]
  Cofactors: Co(2+), Zn(2+), NAD(+)
  Location: Cytoplasm
  Evidence for the pathway: by sequence model
Step 3 of 7: 3-dehydroquinate dehydratase, gene aroQ (YpAngola_A1203), UniProt A9R1Y4, EC 4.2.1.10
  3-dehydroquinate = 3-dehydroshikimate + H2O [RHEA:21096]
  Evidence for the pathway: by sequence model
Step 4 of 7: Shikimate dehydrogenase (NADP(+)), gene aroE (YpAngola_A0622), UniProt A9R934, EC 1.1.1.25
  shikimate + NADP(+) = 3-dehydroshikimate + NADPH + H(+) [RHEA:17737]
  Evidence for the pathway: by sequence model
Step 5 of 7: Shikimate kinase 1, gene aroK (YpAngola_A3727), UniProt A9R4B0, EC 2.7.1.71
  shikimate + ATP = 3-phosphoshikimate + ADP + H(+) [RHEA:13121]
  Cofactors: Mg(2+)
  Location: Cytoplasm
  Function: Catalyzes the specific phosphorylation of the 3-hydroxyl group of shikimic acid using ATP as a cosubstrate.
  Evidence for the pathway: by sequence model
Step 5 of 7: Shikimate kinase 2, gene aroL (YpAngola_A3293), UniProt A9R2W3, EC 2.7.1.71
  shikimate + ATP = 3-phosphoshikimate + ADP + H(+) [RHEA:13121]
  Cofactors: Mg(2+)
  Location: Cytoplasm
  Evidence for the pathway: by sequence model
Step 6 of 7: 3-phosphoshikimate 1-carboxyvinyltransferase, gene aroA (YpAngola_A1953), UniProt A9R7I2, EC 2.5.1.19
  3-phosphoshikimate + phosphoenolpyruvate => 5-O-(1-carboxyvinyl)-3-phosphoshikimate + phosphate [RHEA:21256]
  Location: Cytoplasm
  Evidence for the pathway: by sequence model
Step 7 of 7: Chorismate synthase, gene aroC (YpAngola_A0377), UniProt A9R7W3, EC 4.2.3.5
  5-O-(1-carboxyvinyl)-3-phosphoshikimate = chorismate + phosphate [RHEA:21020]
  Cofactors: FMNH2
  Evidence for the pathway: by sequence model

Pathway: chorismate biosynthesis (metabolic intermediate biosynthesis) in Yersinia pestis bv. Antiqua (strain Angola).
